SLC3A2 (Homo sapiens): relations recorded in PhosphoSitePlus

SLC3A2 has its phosphorylation controlled by CSNK2A1 [PMID 19065266, 25814448].